References for The Putative Dissolved Inorganic Carbon Concentrating Transporter (DIC-CT) Family (TC 9.A.2)
============================================================

Desmarais, J.J., A.I. Flamholz, C. Blikstad, E.J. Dugan, T.G. Laughlin, L.M. Oltrogge, A.W. Chen, K. Wetmore, S. Diamond, J.Y. Wang, and D.F. Savage. (2019). DABs are inorganic carbon pumps found throughout prokaryotic phyla. Nat Microbiol 4: 2204-2215.
Fan, S.H., R.A. Proctor, S.C. Ersoy, A.C. Manna, A.L. Cheung, F. Götz, H.F. Chambers, and A.S. Bayer. (2023). Role of the NaHCO Transporter MpsABC in the NaHCO-β-Lactam-Responsive Phenotype in Methicillin-Resistant Staphylococcus aureus. Microbiol Spectr e0014123. [Epub: Ahead of Print]
Mangiapia, M., , T.W. Brown, D. Chaput, E. Haller, T.L. Harmer, Z. Hashemy, R. Keeley, J. Leonard, P. Mancera, D. Nicholson, S. Stevens, P. Wanjugi, T. Zabinski, C. Pan, and K.M. Scott. (2017). Proteomic and mutant analysis of the CO2 concentrating mechanism of hydrothermal vent chemolithoautotroph Thiomicrospira crunogena. J. Bacteriol. [Epub: Ahead of Print]
Menning, K.J., B.B. Menon, G. Fox, , and K.M. Scott. (2016). Dissolved inorganic carbon uptake in Thiomicrospira crunogena XCL-2 is Δp- and ATP-sensitive and enhances RubisCO-mediated carbon fixation. Arch. Microbiol. 198: 149-159.